Text mining of the figure suggests these Homo sapiens genes: VEGFD, VEGFC, YY1AP1, PGF, VEGFA, LAT, ZBTB18, VEGFB

Caption: the Hippo pathway is involved in diabetic retinopathy, which is inhibited by Fufang Xueshuantong
Paper: The Hippo signaling pathway: a potential therapeutic target is reversed by a Chinese patent drug in rats with diabetic retinopathy. Gai-mei Hao, et al. BMC Complement Altern Med. 2017;17:187. PMC5379696, F7
Pathway figure: the Hippo pathway is involved in diabetic retinopathy, which is inhibited by Fufang Xueshuantong
